*Galactose metabolism in Trypanosoma cruzi Dm28c
Subsystem of iIS312_Amastigote, a genome-scale metabolic model of Trypanosoma cruzi Dm28c. It holds 4 reactions and 5 genes.

1. UTP-glucose-1-phosphate uridylyltransferase (irreversible) (GALUi), EC 2.7.7.9, 2.7.7.64
   D-Glucose 1-phosphate + H+ + UTP -> Diphosphate + UDPglucose  (cytosol)
   Genes: TCDM_02411 Closed in the default model.

2. Galactokinase (GALKx)
   ATP C10H12N5O13P3 + D-Galactose -> ADP C10H12N5O10P2 + Alpha-D-Galactose 1-phosphate + H+  (peroxisome/glyoxysome)
   Genes: TCDM_00121 or TCDM_00228

3. UDPglucose 4-epimerase (UDPG4Ex)
   UDPglucose <-> UDPgalactose  (peroxisome/glyoxysome)
   Genes: TCDM_01584

4. UDPgalactopyranose mutase (UDPGALM), EC 5.4.99.9
   UDPgalactose -> UDP-D-galacto-1,4-furanose  (cytosol)
   Genes: TCDM_02308

Genes: TCDM_02411, TCDM_00121, TCDM_00228, TCDM_01584, TCDM_02308